MNXR111250: farnesyl-diphosphate:farnesyl-diphosphate farnesyltransferase (4,4'-diapophytoene forming)

Reaction: 2 diphosphate + 15-cis-4,4'-diapophytoene = 2 (2E,6E)-farnesyl diphosphate
Mass and charge balanced.
Compounds:
- diphosphate (MNXM11; chebi:33019), HO7P2, charge -3, SMILES [H]OP(=O)([O-])OP(=O)([O-])[O-]
- 15-cis-4,4'-diapophytoene (MNXM728147; chebi:62738), C30H48, charge 0, SMILES CC(C)=CCC/C(C)=C/CC/C(C)=C/C=C\C=C(/C)CC/C=C(\C)CCC=C(C)C
- (2E,6E)-farnesyl diphosphate (MNXM1363833; chebi:175763), C15H25O7P2, charge -3, SMILES CC(C)=CCC/C(C)=C/CC/C(C)=C/COP(=O)([O-])OP(=O)([O-])[O-]
EC numbers: 2.5.1.96 (4,4'-diapophytoene synthase)

The same reaction in each source database:
- KEGG R07652 (farnesyl-diphosphate:farnesyl-diphosphate farnesyltransferase (4,4'-diapophytoene forming)): 2 trans,trans-Farnesyl diphosphate <=> 4,4'-Diapophytoene + 2 Diphosphate
- MetaCyc RXN-12321: 2 (2E,6E)-farnesyl diphosphate => 15-cis-4,4'-diapophytoene + 2 diphosphate
- Rhea 31547: 2 (2E,6E)-farnesyl diphosphate = 15-cis-4,4'-diapophytoene + 2 diphosphate
- ModelSEED rxn11684 (farnesyl-diphosphate:farnesyl-diphosphate farnesyltransferase (4,4'-diapophytoene forming); 4,4'-diapophytoene synthase; C30 carotene synthase; CrtM; DAP synthase; R07652; dehydrosqualene synthase): 2 Farnesyldiphosphate = 2 PPi + 2 H+ + Dehydrosqualene
